Biosynthesis of lovastatin in Aspergillus terreus

Organism: Aspergillus terreus (NCBI taxon 33178)
Biosynthetic class: PKS
Locus: CH476609.1, positions 27708-91946. Evidence linking the locus to the compound: Homology-based prediction [doi:10.1016/j.prmcm.2022.100187]
Annotation: completeness complete, quality questionable.

Compounds
- lovastatin: C24H36O5, 404.2563 Da; SMILES [H][C@]12[C@H](C[C@@H](C)C=C1C=C[C@H](C)[C@@H]2CC[C@@H]1C[C@@H](O)CC(=O)O1)OC(=O)[C@H](C)CC; bioactivity: Cytotoxicity, Antifungal; structure evidence: Other (HPLC) [doi:10.1016/j.funbio.2014.09.002]; database ids npatlas:NPA09354, pubchem:53232

Genes, in cluster order
- AAD34550.1: esterase
- AAD34551.1: unknown
- lovA (AAD34552.1): cytochrome P450 monooxygenase. predicted role: biosynthetic, additional; domains p450
- AAD34553.1: unknown
- lovC (AAD34554.1): enoyl reductase. predicted role: biosynthetic, additional; domain order PKS_ER
- lovD (AAD34555.1): transesterase. predicted role: biosynthetic, additional
- AAD34556.1: hydroxymethylglutaryl-coenzyme A reductase. predicted role: biosynthetic, additional
- lovE (AAD34557.1): regulatory protein
- AAD34558.1: unknown. predicted role: transport
- lovF (AAD34559.1): polyketide synthase. predicted role: biosynthetic; domain order PKS_KS(Iterative-KS) - PKS_AT - PKS_DH - cMT - PKS_ER - PKS_KR - PKS_PP
- AAD34560.1: unknown
- AAD34561.1: regulatory protein
- AAD34562.1: unknown
- AAD34563.1: unknown
- AAD34564.1: unknown. predicted role: transport
- AAD34565.1: cytochrome P450 monooxygenase. predicted role: biosynthetic, additional; domains p450
- AAD34566.1: unknown

References: PMID 10334994, doi:10.1016/j.prmcm.2022.100187, doi:10.1016/j.funbio.2014.09.002, doi:10.1016/j.fct.2019.110585, doi:10.1016/j.cellsig.2021.110122, doi:10.1016/j.biopha.2018.09.122, url:https://link.springer.com/article/10.1007/s00253-018-8959-8